Szt2 (MGI:MGI:3033336)
GO-CAM causal activity model. Organism: Mus musculus.

Annotated activities:
- Szt2 acts causally upstream of or within central nervous system development [mutant phenotype: PMID 19624305]
- Szt2 acts causally upstream of or within pigmentation (occurs in hair) [mutant phenotype: PMID 19624305]
- Szt2 acts causally upstream of or within post-embryonic development [mutant phenotype: PMID 19624305]